ModelSEED biochemistry: compounds

3-alpha-hydroxy-5-beta-androstane-17-one (cpd21995): formula C19H30O2, charge 0, mass 290.0; SMILES C[C@]12CC[C@@H](O)C[C@H]1CC[C@@H]1[C@@H]2CC[C@]2(C)C(=O)CC[C@@H]12; InChIKey QGXBDMJGAMFCBF-BNSUEQOYSA-N; MetaCyc 3-ALPHA-HYDROXY-5-BETA-ANDROSTAN-17-ONE; reaction: NAD + 3-alpha-hydroxy-5-beta-androstane-17-one <=> NADH + H+ + 5beta-Androstane-3,17-dione (rxn16859)
3-aminopropyl-methyl-phosphinate (cpd21996): formula C4H12NO2P, charge 0, mass 137.0; SMILES CP(=O)([O-])CCC[NH3+]; InChIKey NHVRIDDXGZPJTJ-UHFFFAOYSA-N; MetaCyc 3-AMINOPROPYL-METHYL-PHOSPHINATE
3-Acyl-pyruvates (cpd21997): formula C4H2O4R, charge -1; SMILES *C(=O)CC(=O)C(=O)[O-]; MetaCyc 3-Acyl-pyruvates; reaction: H2O + 3-Acyl-pyruvates <=> Pyruvate + Carboxylates (rxn19070)
3-Alpha-Mannosyl-Heteroglycans (cpd21999): synonyms 3-(alpha-D-mannosyl)-heteroglycan; MetaCyc 3-Alpha-Mannosyl-Heteroglycans; reaction: GDP-mannose + Heteroglycans <=> GDP + 3-Alpha-Mannosyl-Heteroglycans (rxn24550)
3-benzoyloxypropyl-glucosinolate (cpd22000): formula C17H22NO11S2, charge -1, mass 481.0; SMILES O=C(OCCC/C(=N/OS(=O)(=O)[O-])S[C@@H]1O[C@H](CO)[C@@H](O)[C@H](O)[C@H]1O)c1ccccc1; InChIKey CGAALQATDWOQFD-LQCFSIINSA-M; synonyms glucomalcommin; MetaCyc 3-BENZOYLOXYPROPYL-GLUCOSINOLATE; reaction: Benzoyl-CoA + 3-hydroxypropyl-glucosinolate <=> CoA + 3-benzoyloxypropyl-glucosinolate (rxn23787)
3-bromo-2-oxopropanoic acid (cpd22001): formula C3H2BrO3, charge -1, mass 167.0; SMILES O=C([O-])C(=O)CBr; InChIKey PRRZDZJYSJLDBS-UHFFFAOYSA-M; synonyms 3-bromopyruvate; 3-bromopyruvic acid; bromopyruvate; bromopyruvic acid; MetaCyc 3-BROMOPYRUVATE
3-CARBAMOYLOXYMETHYLCEPHEM (cpd22004): formula C10H8N3O6R2S, charge -1; SMILES *C(=O)N[C@]1(*)C(=O)N2C(C(=O)[O-])=C(COC(N)=O)CSC21; synonyms a 3-carbamoyloxymethylcephem; MetaCyc 3-CARBAMOYLOXYMETHYLCEPHEM; reaction: Carbamoylphosphate + HYDROXYMETHYLCEPH-3-EM-4-CARBOXYLATE <=> Phosphate + 3-CARBAMOYLOXYMETHYLCEPHEM (rxn17442)
3-deazaadenine (cpd22006): formula C6H7N4, charge 1, mass 134.0; SMILES Nc1[nH+]ccc2[nH]cnc12; InChIKey UHUHBFMZVCOEOV-UHFFFAOYSA-O; MetaCyc 3-DEAZAADENINE
3-Dehydropyranosides (cpd22009): formula C6H9O6R, charge 0; SMILES *OC1OC(CO)C(=O)C(O)C1O; synonyms a 3-dehydropyranoside; MetaCyc 3-Dehydropyranosides; reaction: Acceptor + Pyranosides <=> 3-Dehydropyranosides + Donor-H2 (rxn24533)
3-Deoxyoctulosonyl-Lipopolysaccharides (cpd22010): formula C8H13O8R, charge 0; SMILES *OC(=O)C(=O)CC(O)C(O)C(O)C(O)CO; MetaCyc 3-Deoxyoctulosonyl-Lipopolysaccharides; reaction: H2O + 3-Deoxyoctulosonyl-Lipopolysaccharides <=> KDO + Lipopolysaccharides (rxn17925)
3-enolpyruvyl-shikimate-3-phosphate (cpd22011): formula C10H13O10P, charge -2, mass 326.0; SMILES C=C(OC1CC(C(=O)[O-])=CC(O[PH](O)(O)O)C1O)C(=O)[O-]; InChIKey QHXVVXFKMCBBML-UHFFFAOYSA-L; synonyms 3-enolpyruvyl-shikimate-3p; MetaCyc 3-ENOLPYRUVYL-SHIKIMATE-3P
3-H-3-M-GLUTARYL-COA-REDUCTASES (cpd22012): MetaCyc 3-H-3-M-GLUTARYL-COA-REDUCTASES; reaction: ATP + 3-H-3-M-GLUTARYL-COA-REDUCTASES <=> ADP + 3-H-3-M-GLUTARYL-COA-REDUCTASES-P (rxn17661)
3-H-3-M-GLUTARYL-COA-REDUCTASES-P (cpd22013): MetaCyc 3-H-3-M-GLUTARYL-COA-REDUCTASES-P; reaction: ATP + 3-H-3-M-GLUTARYL-COA-REDUCTASES <=> ADP + 3-H-3-M-GLUTARYL-COA-REDUCTASES-P (rxn17661)
3-hydroxyphenylacetyl-CoA (cpd22017): formula C29H38N7O18P3S, charge -4, mass 901.0; SMILES CC(C)(COP(=O)([O-])OP(=O)([O-])OC[C@H]1O[C@@H](n2cnc3c(N)ncnc32)[C@H](O)[C@@H]1OP(=O)([O-])[O-])[C@@H](O)C(=O)NCCC(=O)NCCSC(=O)Cc1cccc(O)c1; InChIKey WOPRCGRQVLJGCX-CECATXLMSA-J; MetaCyc 3-HYDROXYPHENYLACETYL-COA; ChEBI 189556; reaction: H2O + 3-hydroxyphenylacetyl-CoA => CoA + H+ + 3-Hydroxyphenylacetate (rxn56897)
3-methylbenzoyl-CoA (cpd22029): formula C29H38N7O17P3S, charge -4, mass 885.0; SMILES Cc1cccc(C(=O)SCCNC(=O)CCNC(=O)[C@H](O)C(C)(C)COP(=O)([O-])OP(=O)([O-])OC[C@H]2O[C@@H](n3cnc4c(N)ncnc43)[C@H](O)[C@@H]2OP(=O)([O-])[O-])c1; InChIKey BNTJLEDGDXBMSM-SXQYHYLKSA-J; MetaCyc 3-METHYLBENZOYL-COA; reaction: H2O + CoA + (3-methylphenyl)itaconyl-CoA + Acceptor <=> Succinyl-CoA + 3-methylbenzoyl-CoA + Donor-H2 (rxn25579)
3-Methoxy-4-Hydroxy-5-Polyprenylbenzoate (cpd22033): formula C13H14O4R, charge -1; SMILES *C/C(C)=C/Cc1cc(C(=O)[O-])cc(OC)c1O; synonyms a 3-methoxy-4-hydroxy-5-all-trans-polyprenylbenzoate; MetaCyc 3-Methoxy-4-Hydroxy-5-Polyprenylbenzoate; reaction: S-Adenosyl-L-methionine + 34-Dihydroxy-5-Polyprenylbenzoates <=> S-Adenosyl-homocysteine + H+ + 3-Methoxy-4-Hydroxy-5-Polyprenylbenzoate (rxn22113)
3-Methyl-2-Oxobut-Dehydrogenases (cpd22034): synonyms a 3-methyl-2-oxobutanoate dehydrogenase; MetaCyc 3-Methyl-2-Oxobut-Dehydrogenases; reaction: H2O + Phospho-3-Methyl-2-Oxobut-Dehydrogenases <=> Phosphate + 3-Methyl-2-Oxobut-Dehydrogenases (rxn17852)
3-nitrobenzaldehyde (cpd22035): formula C7H5NO3, charge 0, mass 151.0; SMILES O=Cc1cccc([N+](=O)[O-])c1; InChIKey ZETIVVHRRQLWFW-UHFFFAOYSA-N; synonyms m-nitrobenzaldehyde; MetaCyc 3-NITROBENZALDEHYDE
3-nitrobenzyl alcohol (cpd22036): formula C7H7NO3, charge 0, mass 153.0; SMILES O=[N+]([O-])c1cccc(CO)c1; InChIKey CWNPOQFCIIFQDM-UHFFFAOYSA-N; MetaCyc 3-NITROBENZYL-ALCOHOL
3-O-acetyl-Rhamnogalacturns (cpd22038): formula C28H38O23R2, charge -2; SMILES *O[C@@H]1O[C@@H](C)[C@H](O)[C@@H](O)[C@H]1O[C@H]1O[C@H](C(=O)[O-])[C@H](O[C@@H]2O[C@@H](C)[C@H](O)[C@@H](O)[C@H]2O[C@H]2O[C@H](C(=O)[O-])[C@H](O*)[C@H](OC(C)=O)[C@H]2O)[C@H](OC(C)=O)[C@H]1O; synonyms a 3-O-acetylated rhamnogalacturonan I; MetaCyc 3-O-acetyl-Rhamnogalacturns; reaction: H2O + 3-O-acetyl-Rhamnogalacturns <=> Acetate + Rhamnogalacturonans-I (rxn22388)
3-phosphoglucarate (cpd22050): formula C6H7O11P, charge -4, mass 290.0; SMILES O=C([O-])C(O)C(O)C(OP(=O)([O-])[O-])C(O)C(=O)[O-]; InChIKey FJYQVOPLAANXAB-UHFFFAOYSA-J; synonyms 3-phosphoglucerate; MetaCyc 3-PHOSPHOGLUCARATE
3-Sulfopyridine (cpd22051): formula C5H4NO3S, charge -1, mass 159.0; SMILES O=S(=O)([O-])c1cccnc1; InChIKey DVECLMOWYVDJRM-UHFFFAOYSA-M; synonyms 3-pyridinesulfonate; 3-pyridinesulfonic acid; beta-Sulfopyridine; MetaCyc 3-PYRIDINESULFONIC-ACID
2-(3-pyridyl)acetic acid (cpd22052): formula C7H6NO2, charge -1, mass 137.0; SMILES O=C([O-])Cc1cccnc1; InChIKey WGNUNYPERJMVRM-UHFFFAOYSA-M; synonyms 3-pyridineacetic acid; 3-pyridylacetate; 3-pyridylacetic acid; coletin; lessterol; lioxone; minedil; piridil; MetaCyc 3-PYRIDYLACETIC-ACID; reaction: 4-(3-pyridyl)-butanoate => 2-(3-pyridyl)acetic acid (rxn26793)
willardiine (cpd22058): formula C7H9N3O4, charge 0, mass 199.0; SMILES [NH3+][C@@H](Cn1ccc(=O)[nH]c1=O)C(=O)[O-]; InChIKey FACUYWPMDKTVFU-BYPYZUCNSA-N; synonyms L-willardiine; MetaCyc 3-URACIL-1-YL-L-SERINE; reaction: Uracil + O-Acetyl-L-serine <=> Acetate + H+ + willardiine (rxn24304)
3-hydroxy-L-asparagine-HIF-Alpha (cpd22060): MetaCyc 3-hydroxy-L-asparagine-HIF-Alpha; reaction: O2 + 2-Oxoglutarate + HIF-Alpha <=> CO2 + Succinate + 3-hydroxy-L-asparagine-HIF-Alpha (rxn21634)
3,4-dihydroxyphenylacetyl-CoA (cpd22085): formula C29H38N7O19P3S, charge -4, mass 917.0; SMILES CC(C)(COP(=O)([O-])OP(=O)([O-])OC[C@H]1O[C@@H](n2cnc3c(N)ncnc32)[C@H](O)[C@@H]1OP(=O)([O-])[O-])[C@@H](O)C(=O)NCCC(=O)NCCSC(=O)Cc1ccc(O)c(O)c1; InChIKey BWFUCVJSCADRJW-CECATXLMSA-J; MetaCyc 34-DIHYDROXYPHENYLACETYL-COA; ChEBI 189558; reaction: H2O + 3,4-dihydroxyphenylacetyl-CoA => CoA + H+ + Homoprotocatechuate (rxn26096)
3,4-dimethylbenzyl alcohol (cpd22086): formula C9H12O, charge 0, mass 136.0; SMILES Cc1ccc(CO)cc1C; InChIKey OKGZCXPDJKKZAP-UHFFFAOYSA-N; MetaCyc 34-DIMETHYLBENZYL-ALCOHOL
34-Didehydropyranosides (cpd22087): formula C6H9O6R, charge 0; SMILES *OC1OC(CO)C(=O)C(O)C1O; synonyms a 3,4-didehydropyranoside; MetaCyc 34-Didehydropyranosides; reaction: Acceptor + Pyranosides <=> 34-Didehydropyranosides + Donor-H2 (rxn24536)
3,5-dimethylbenzyl alcohol (cpd22089): formula C9H12O, charge 0, mass 136.0; SMILES Cc1cc(C)cc(CO)c1; InChIKey IQWWTJDRVBWBEL-UHFFFAOYSA-N; MetaCyc 35-DIMETHYLBENZYL-ALCOHOL
3,6-lactone of 3-hydroxyadinyl-CoA (cpd22090): formula C27H38N7O19P3S, charge -4, mass 893.0; SMILES CC(C)(COP(=O)([O-])OP(=O)([O-])OC[C@H]1O[C@@H](n2cnc3c(N)ncnc32)[C@H](O)[C@@H]1OP(=O)([O-])[O-])[C@@H](O)C(=O)NCCC(=O)NCCSC(=O)CC1CCC(=O)O1; InChIKey NTLIHRNVJLBCQK-FOLKQPSDSA-J; MetaCyc 36-LACTONE-OF-3-HYDROXYADINYL-COA; reaction: H2O + 3,6-lactone of 3-hydroxyadinyl-CoA => H+ + (3S)-3-Hydroxyadipyl-CoA (rxn23790)
Fe3S4 (cpd22092): formula Fe3S4, charge 0, mass 295.781; SMILES [S]1[Fe]2[S-]3->[Fe]1[S][Fe]<-3[S]2; InChIKey FCXHZBQOKRZXKS-UHFFFAOYSA-N; synonyms Fe3S4 center; Fe3S4 cluster; Fe3S4 iron-sulfur center; Fe3S4 iron-sulfur cluster; [3Fe-4S]; [3Fe-4S] iron-sulfur center; [3Fe-4S] iron-sulfur cluster; a Fe3S4 center; MetaCyc 3FE-4S
3S-11-cis-3-hydroxyretinal-RBPs (cpd22096): formula C20H28O2R, charge 0; SMILES *~O=C/C=C(C)/C=C\C=C(C)\C=C\C1=C(C)C[C@H](O)CC1(C)C; synonyms a (3S)-11-cis-3-hydroxyretinal-[retinoid-binding protein]; MetaCyc 3S-11-cis-3-hydroxyretinal-RBPs; reaction: NADP + 3S-11-cis-3-hydroxyretinol-RBPs <=> NADPH + H+ + 3S-11-cis-3-hydroxyretinal-RBPs (rxn23619)
3prime-Methoxy-Flavones (cpd22102): MetaCyc 3prime-Methoxy-Flavones; reaction: S-Adenosyl-L-methionine + 3prime-Hydroxy-Flavones <=> S-Adenosyl-homocysteine + 3prime-Methoxy-Flavones (rxn23047)
4- fluoroglutamate (cpd22103): formula C5H7FNO4, charge -1, mass 165.0; SMILES [NH3+]C(CC(F)C(=O)[O-])C(=O)[O-]; InChIKey JPSHPWJJSVEEAX-UHFFFAOYSA-M; MetaCyc 4--FLUOROGLUTAMATE
4-amino-4-deoxy-THF (cpd22106): formula C19H23N8O5, charge -1, mass 444.0; SMILES Nc1nc2c(c(N)[nH+]1)N[C@@H](CNc1ccc(C(=O)N[C@@H](CCC(=O)[O-])C(=O)[O-])cc1)CN2; InChIKey IQOVRBYGMACLKN-RYUDHWBXSA-M; MetaCyc 4-AMINO-4-DEOXY-THF
4-chlororesorcinol (cpd22109): formula C6H5ClO2, charge 0, mass 144.0; SMILES Oc1ccc(Cl)c(O)c1; InChIKey JQVAPEJNIZULEK-UHFFFAOYSA-N; MetaCyc 4-CHLORORESORCINOL
4-ethylbenzyl alcohol (cpd22110): formula C9H12O, charge 0, mass 136.0; SMILES CCc1ccc(CO)cc1; InChIKey YSLBFFIVJGJBSA-UHFFFAOYSA-N; MetaCyc 4-ETHYLBENZYL-ALCOHOL
4-hydroperoxyoctadeca-t-2-nonenal (cpd22111): formula C9H16O3, charge 0, mass 172.0; SMILES CCCCCC(/C=C/C=O)OO; InChIKey TVNYLRYVAZWBEH-FNORWQNLSA-N; MetaCyc 4-HYDROPEROXYOCTADECA-T-2-NONENAL; reaction: O2 + c-3-nonenal => 4-hydroperoxyoctadeca-t-2-nonenal (rxn19312)
4-Hydroxyflavanones (cpd22113): formula C15H4O3R8, charge 0, mass 240.0; SMILES *c1cc2c(c(*)c1*)C(=O)C(*)C(c1c(*)c(*)c(O)c(*)c1*)O2; MetaCyc 4-Hydroxyflavanones; reaction: S-Adenosyl-L-methionine + 4-Hydroxyflavanones <=> S-Adenosyl-homocysteine + H+ + 4-Methoxyflavanones (rxn23128)
4-Hydroxyisoflavones (cpd22114): formula C15H10O3, charge 0, mass 238.0; SMILES O=c1c(-c2ccc(O)cc2)coc2ccccc12; InChIKey BJDQPQWMJZEAPE-UHFFFAOYSA-N; MetaCyc 4-Hydroxyisoflavones; reaction: S-Adenosyl-L-methionine + 4-Hydroxyisoflavones <=> S-Adenosyl-homocysteine + H+ + 4-Methoxyisoflavones (rxn19946)
4-methyl-umbelliferyl phosphate (cpd22115): formula C10H7O6P, charge -2, mass 256.0; SMILES Cc1cc(=O)oc2cc(OP(=O)([O-])[O-])ccc12; InChIKey BCHIXGBGRHLSBE-UHFFFAOYSA-L; MetaCyc 4-METHYL-UMBELLIFERYL-PHOSPHATE
1,3-benzenediol, 4-methyl- (cpd22116): formula C7H8O2, charge 0, mass 124.0; SMILES Cc1ccc(O)cc1O; InChIKey FNYDIAAMUCQQDE-UHFFFAOYSA-N; synonyms 4-methylresorcinol; MetaCyc 4-METHYLRESORCINOL
4-Methoxyisoflavones (cpd22118): formula C16H12O3, charge 0, mass 252.0; SMILES COc1ccc(-c2coc3ccccc3c2=O)cc1; InChIKey RIKPNWPEMPODJD-UHFFFAOYSA-N; MetaCyc 4-Methoxyisoflavones; reaction: S-Adenosyl-L-methionine + 4-Hydroxyisoflavones <=> S-Adenosyl-homocysteine + H+ + 4-Methoxyisoflavones (rxn19946)
4-hydroxy-L-proline-HIF-Alpha (cpd22122): MetaCyc 4-hydroxy-L-proline-HIF-Alpha; reaction: O2 + 2-Oxoglutarate + HIF-Alpha <=> CO2 + Succinate + 4-hydroxy-L-proline-HIF-Alpha (rxn21632)
1,4,5,6-tetrahydro-4,6-dioxo-s-triazine-2-carboxylic acid (cpd22127): formula C4HN3O4, charge -2, mass 157.0; SMILES O=C([O-])c1nc(=O)[n-]c(=O)[nH]1; InChIKey VFKNVIQOKXHOMO-UHFFFAOYSA-L; synonyms 2,6-dihydroxytriazinecarboxylate; 5-azaorotate; 5-azaorotic acid; allantoxanic acid; oxonate; oxonic acid; s-triazine-2,4-dione-6-carboxylate; MetaCyc 5-AZAOROTATE